Organism: Homo sapiens

Regulation collected from pathway and interaction resources:
FOXP3 (Forkhead box protein P3) regulates transcription of [this gene product] [HTRIdb; PMID 20554955]

Intercellular roles and location: ecm, intracellular, plasma membrane transmembrane

Target: PRCD
Identifier: Q00LT1
Protein name: Photoreceptor disk component PRCD